Organism: Homo sapiens

Regulation collected from pathway and interaction resources:
- MYCN (N-myc proto-oncogene protein) induces transcription of [this gene product] [TransmiR; PMID 17943719, 19351822, 20080637]
- E2F1 (Transcription factor E2F1) induces transcription of [this gene product] [TransmiR; PMID 17135249, 19066217]
- MYC (Myc proto-oncogene protein) induces transcription of [this gene product] [TransmiR; PMID 17943719, 19066217]
- AR (Androgen receptor) induces transcription of [this gene product] [TransmiR; PMID 27501757]
- BMPR1A (Bone morphogenetic protein receptor type-1A) induces transcription of [this gene product] [TransmiR; PMID 24068957]
- CCND1 (G1/S-specific cyclin-D1) induces transcription of [this gene product] [TransmiR; PMID 28090171]
- CEBPB (CCAAT/enhancer-binding protein beta) represses transcription of [this gene product] [TransmiR; PMID 26868909]
- E2F2 (Transcription factor E2F2) induces transcription of [this gene product] [TransmiR; PMID 17135249]
- E2F3 (Transcription factor E2F3) induces transcription of [this gene product] [TransmiR; PMID 17135249]
- ELK1 (ETS domain-containing protein Elk-1) induces transcription of [this gene product] [TransmiR; PMID 26472816]
- ESR1 (Estrogen receptor) induces transcription of [this gene product] [TransmiR; PMID 19706389]
- HES1 (Transcription factor HES-1) induces transcription of [this gene product] [TransmiR; PMID 23998804]
- MAPK14 (Mitogen-activated protein kinase 14) regulates transcription of [this gene product] [TransmiR; PMID 22828869]
- MAX (Protein max) represses transcription of [this gene product] [TransmiR; PMID 21806958]
- MNT (Max-binding protein MNT) represses transcription of [this gene product] [TransmiR; PMID 21806958]
- MXI1 (Max-interacting protein 1) represses transcription of [this gene product] [TransmiR; PMID 21806958]
- NANOG (Homeobox protein NANOG) induces transcription of [this gene product] [TransmiR; PMID 25392304]
- NKX2-5 (Homeobox protein Nkx-2.5) induces transcription of [this gene product] [TransmiR; PMID 19148830]
- PIM1 (Serine/threonine-protein kinase pim-1) induces transcription of [this gene product] [TransmiR; PMID 23749113]
- RELA (Transcription factor p65) induces transcription of [this gene product] [TransmiR; PMID 20144951]
- RUNX1 (Runt-related transcription factor 1) represses transcription of [this gene product] [TransmiR; PMID 17589498]
- SMAD3 (SMAD family member 3) induces transcription of [this gene product] [TransmiR; PMID 24378993]
- SP1 (Transcription factor Sp1) regulates transcription of [this gene product] [TransmiR; PMID 21806958]
- SPI1 (Transcription factor PU.1) represses transcription of [this gene product] [TransmiR; PMID 21897363]
- SREBF2 (Sterol regulatory element-binding protein 2) induces transcription of [this gene product] [TransmiR; PMID 25550452]
- STAT3 (Signal transducer and activator of transcription 3) induces transcription of [this gene product] [TransmiR; PMID 19390056]
- STAT5A (Signal transducer and activator of transcription 5A) induces transcription of [this gene product] [TransmiR; PMID 22389215]
- TFAP2A (Transcription factor AP-2-alpha) induces transcription of [this gene product] [TransmiR; PMID 24068957]
- TLX1 (T-cell leukemia homeobox protein 1) induces transcription of [this gene product] [TransmiR; PMID 19148830]
- TLX3 (T-cell leukemia homeobox protein 3) induces transcription of [this gene product] [TransmiR; PMID 19148830]
- TP53 (Cellular tumor antigen p53) represses transcription of [this gene product] [TransmiR; PMID 19696742]

Target: hsa-miR-18a-5p
Identifier: MIMAT0000072